Relations of Homo sapiens RNF223 in Comparative Toxicogenomics Database, through Pathway Commons
This database curates links between chemicals and genes. Its gene-to-gene pairs are inferred by rule, often only because both genes are linked to the same chemical, so the cited papers may not show a direct effect.

RNF223 has its expression controlled by TGFB1 [PMID 30165855].
RNF223 is affected by 17beta-estradiol [PMID 30165855, 31614463]; BKM120 [PMID 36139627]; Lactic Acid [PMID 30851411]; N(alpha)-methyl-L-tryptophan [PMID 31054353]; sodium arsenite [PMID 29301061, 37682722]; sotorasib [PMID 36139627]; trametinib [PMID 36139627].